Set1B complex
Homo sapiens, CORUM

The SET1B complex is a methyltransferase that produces trimethylated histone H3 at Lysine 4.

Functions: DNA binding; nucleus; DNA topological change; protein methylation; regulation of gene expression; chromosome organization; genomic imprinting
Cell line: kidney
Purification: anti tag coimmunoprecipitation; cosedimentation through density gradient
Reference: PMID 17355966

Subunits (6):
- ASH2L (ASH2 like, histone lysine methyltransferase complex subunit): Set1/Ash2 histone methyltransferase complex subunit ASH2
- CXXC1 (CXXC finger protein 1): CXXC-type zinc finger protein 1
- RBBP5 (RB binding protein 5, histone lysine methyltransferase complex subunit): Retinoblastoma-binding protein 5
- SETD1B (SET domain containing 1B, histone lysine methyltransferase): Histone-lysine N-methyltransferase SETD1B
- WDR5 (WD repeat domain 5): WD repeat-containing protein 5
- WDR82 (WD repeat domain 82): WD repeat-containing protein 82
